Organism: Homo sapiens

Receptors in cell-cell communication lists:
- KLRK1 (NKG2-D type II integral membrane protein): listed by CellChatDB v2, CellTalkDB, Cellinker (via LIANA), ConnectomeDB2025, NicheNet v2, connectomeDB2020; MHC-I signalling; cell-cell contact; plasma membrane ligand; PMID 24223577, 20530255, 11239445, 29651291, 26041808
- HCST+KLRK1: listed by CellPhoneDB (via LIANA), LIANA consensus, OmniPath ligrecextra; PMID 10894171, 11239445, 10426994, 15771571, 24223577
- KLRK1+HCST: listed by CellChatDB v2, CellPhoneDB v5, ICELLNET v2; MHC-I signalling; secreted signaling; Signaling by Killer Cell Lectin Like Receptor K1; ligand-receptor; HLA recognition; PMID 10894171, 24223577, 15771571, 11239445, 10426994
- HCST (Hematopoietic cell signal transducer): listed by Cellinker (via LIANA), NicheNet v2
- F11R (Junctional adhesion molecule A): listed by NicheNet v2
- F3 (Tissue factor): listed by NicheNet v2

Ligand: ULBP3
Protein name: UL16-binding protein 3